ubiquitin-conjugating enzyme E2 D
KEGG ortholog K06689
Symbol: UBE2D, UBC4, UBC5
EC: 2.3.2.23

[Pathways]
- Polycomb repressive complex (map03083)
- MAPK signaling pathway - fly (map04013)
- Ubiquitin mediated proteolysis (map04120)
- Protein processing in endoplasmic reticulum (map04141)
- Toll and Imd signaling pathway (map04624)
- Shigellosis (map05131)

[Functional classification]
- KEGG Orthology (KO) > Brite Hierarchies > Protein families: genetic information processing > Ubiquitin system
- Enzymes > 2. Transferases > 2.3  Acyltransferases > 2.3.2  Aminoacyltransferases > 2.3.2.23  E2 ubiquitin-conjugating enzyme
- Ubiquitin system > Ubiquitin-conjugating enzymes (E2) > Ubiquitin-conjugating enzymes

[Genes in model organisms]
- Homo sapiens (human): UBE2E3, UBE2D4, UBE2D1, UBE2D2, UBE2D3, UBE2E1, UBE2E2
- Mus musculus (house mouse): Gm19457, Ube2d1, Ube2dnl1, Ube2d2a, Ube2d3, Ube2d2b, Ube2dnl2
- Drosophila melanogaster (fruit fly): CG10862, eff
- Caenorhabditis elegans (nematode): let-70
- Saccharomyces cerevisiae (budding yeast): UBC4, UBC5
- Arabidopsis thaliana (thale cress): UBC31, UBC28, UBC29, UBC11, UBC12, UBC8, UBC10, UBC30
- Rattus norvegicus (rat): Ube2d4l1, 120099227, Ube2d1, Ube2d2, Ube2d2b, Ube2d3
- Danio rerio (zebrafish): ube2d4, ube2d3, ube2d1b, ube2d2l, ube2d2, ube2d1a
- Schizosaccharomyces pombe (fission yeast): ubc4
- Oryza sativa japonica (Japanese rice): 136356049, 136356056, OsJ_02884, 4327450, 4327451, 4328114, OsJ_06152, 4337331, 4341133, 4346639

[Cross-references]
- COG: COG5078
- GO: 0061631

[References]
- Gonen H et al. Identification of the ubiquitin carrier proteins, E2s, involved in signal-induced conjugation and subsequent degradation of IkappaBalpha. J Biol Chem 274:14823-30 (1999) doi:10.1074/jbc.274.21.14823
- David Y et al. The E2 ubiquitin-conjugating enzymes direct polyubiquitination to preferred lysines. J Biol Chem 285:8595-604 (2010) doi:10.1074/jbc.M109.089003
- Scheffner M et al. Identification of a human ubiquitin-conjugating enzyme that mediates the E6-AP-dependent ubiquitination of p53. Proc Natl Acad Sci U S A 91:8797-801 (1994) PMID:8090726
